A biosynthetic gene cluster
Organism: Streptomyces antibioticus (NCBI taxon 1890)
Biosynthetic class: PKS, Type I; saccharide, oligosaccharide (glycosyltransferase ChlC6; glycosyltransferase ChlC7)
Locus: DQ116941.2. Evidence linking the locus to the compound: Knock-out studies; Enzymatic assays; Heterologous expression; Gene expression correlated with compound production
Annotation: completeness complete, quality questionable.

Genes, in cluster order
- AAZ77668.1: acetyltransferase. predicted role: biosynthetic, additional
- AAZ77669.1: hypothetical protein
- AAZ77670.1: unknown
- AAZ77671.1: Orf0
- ChlC7 (AAZ77672.1): glycosyltransferase. predicted role: biosynthetic, additional; domains MGT
- ChlB1 (AAZ77673.1): type I PKS. predicted role: biosynthetic; domain order PKS_KS(Hybrid-KS) - PKS_AT - PKS_DH - PKS_KR - PKS_PP
- ChlB4 (AAZ77674.1): flavin-dependent halogenase. predicted role: biosynthetic, additional; domains Trp_halogenase
- ChlB2 (AAZ77675.1): discrete ACP. predicted role: biosynthetic, additional; domain order PP-binding
- ChlB3 (AAZ77676.1): ketoacyl-ACP synthase; condensing protein. predicted role: biosynthetic; domains ksIII
- AAZ77677.1: ChlH
- ChlB5 (AAZ77678.1): O-methyltransferase
- ChlB6 (AAZ77679.1): ketoacyl-ACP synthase; condensing protein. predicted role: biosynthetic; domains ksIII
- ChlC5 (AAZ77680.1): 4-ketoreductase. predicted role: biosynthetic, additional; domains RmlD_sub_bind
- ChlC4 (AAZ77681.1): 3-ketoreductase. predicted role: biosynthetic, additional
- ChlC3 (AAZ77682.1): 2,3-dehydratase
- ChlI (AAZ77683.1): coupling protein of carboxyl transferase
- AAZ77684.1: ChlJ. predicted role: biosynthetic, additional
- ChlF1 (AAZ77685.1): transcriptional regulator. predicted role: regulatory
- ChlG (AAZ77686.1): export protein. predicted role: transport
- ChlF2 (AAZ77687.1): response regulator of 2-component system. predicted role: regulatory
- ChlK (AAZ77688.1): type II TE. predicted role: biosynthetic, additional; domain order Thioesterase
- ChlC2 (AAZ77689.1): dDNP-glucose-4,6-dehydratase. predicted role: biosynthetic, additional; domain order NAD_binding_4
- ChlC1 (AAZ77690.1): dDNP-glucose synthase. predicted role: biosynthetic, additional; domains NTP_transf_3
- ChlC6 (AAZ77691.1): glycosyltransferase. predicted role: biosynthetic, additional; domains MGT
- ChlE1 (AAZ77692.1): FAD-dependent oxygenase. predicted role: biosynthetic, additional; domains DAO
- ChlA1 (AAZ77693.1): type I PKS. predicted role: biosynthetic; domain order PKS_KS(Hybrid-KS) - PKS_AT - ACP - PKS_KS(Modular-KS) - PKS_AT - PKS_DH - PKS_KR - ACP - PKS_KS(Modular-KS) - PKS_AT - PKS_DH - PKS_KR - PKS_PP - PKS_Docking_Cterm
- ChlA2 (AAZ77694.1): type I PKS. predicted role: biosynthetic; domain order PKS_Docking_Nterm - PKS_KS(Modular-KS) - PKS_AT - PKS_DH - PKS_KR - PKS_PP - PKS_KS(Modular-KS) - PKS_AT - PKS_DH - PKS_ER - PKS_KR - PKS_PP - PKS_Docking_Cterm
- ChlE2 (AAZ77695.1): cytochrome P450 hydroxylase. predicted role: biosynthetic, additional; domains p450
- ChlA3 (AAZ77696.1): type I PKS. predicted role: biosynthetic; domain order PKS_Docking_Nterm - PKS_KS(Modular-KS) - PKS_AT - PKS_DH - PKS_ER - PKS_KR - PKS_PP - PKS_KS(Modular-KS) - PKS_AT - PKS_DH - PKS_KR - PKS_PP - PKS_KS(Modular-KS) - PKS_AT - PKS_DH - PKS_KR - PKS_PP - PKS_Docking_Cterm
- ChlA4 (AAZ77697.1): type I PKS. predicted role: biosynthetic; domain order PKS_KS(Modular-KS) - PKS_AT - PKS_DH - PKS_KR - ACP - PKS_Docking_Cterm
- ChlA5 (AAZ77698.1): type I PKS. predicted role: biosynthetic; domain order PKS_Docking_Nterm - PKS_KS(Modular-KS) - PKS_AT - PKS_DH - PKS_ER - PKS_KR - ACP - PKS_KS(Modular-KS) - PKS_AT - PKS_DH - PKS_KR - PKS_PP - PKS_Docking_Cterm
- ChlA6 (AAZ77699.1): type I PKS. predicted role: biosynthetic; domain order PKS_Docking_Nterm - PKS_KS(Modular-KS) - PKS_AT - PKS_KR - ACP
- ChlE3 (AAZ77700.1): FAD-dependent oxygenase. predicted role: biosynthetic, additional
- ChlL (AAZ77701.1): ribosomal protein L15P
- ChlM (AAZ77702.1): 3-oxoacyl-ACP synthase III. predicted role: biosynthetic, additional; domains fabH
- AAZ77703.1: ChlD1. predicted role: biosynthetic, additional; domain order FkbH
- ChlD2 (AAZ77704.1): discrete ACP. predicted role: biosynthetic, additional; domain order PP-binding
- ChlD3 (AAZ77705.1): pyruvate/2-oxoglutarate dehydrogenase
- ChlD4 (AAZ77706.1): predicted hydrolase or acyltransferase
- AAZ77707.1: peptidase M20
- ABI35990.1: putative helicase
- ABI35989.1: ankyrin
- ABI35991.1: tankyrase1-binding protein

Assembly line
Module 0 on ChlA1 (PKS modular): ketosynthase - acyltransferase - ACP
Module 1 on ChlA1 (PKS modular): ketosynthase - acyltransferase - ketoreductase (stereochemistry A) - dehydratase - ACP
Module 2 on ChlA1 (PKS modular): ketosynthase - acyltransferase - ketoreductase (stereochemistry A) - dehydratase - ACP
Module 3 on ChlA2 (PKS modular): ketosynthase - acyltransferase - ketoreductase (stereochemistry A) - dehydratase - ACP
Module 4 on ChlA2 (PKS modular): ketosynthase - acyltransferase - ketoreductase (stereochemistry A) - dehydratase - enoylreductase - ACP
Module 5 on ChlA3 (PKS modular): ketosynthase - acyltransferase - ketoreductase (stereochemistry A) - dehydratase - enoylreductase - ACP
Module 6 on ChlA3 (PKS modular): ketosynthase - acyltransferase - ketoreductase (stereochemistry A) - dehydratase - ACP
Module 7 on ChlA3 (PKS modular): ketosynthase - acyltransferase - ketoreductase (stereochemistry A) - dehydratase - ACP
Module 8 on ChlA4 (PKS modular): ketosynthase - acyltransferase - ketoreductase (stereochemistry A) - dehydratase - ACP
Module 9 on ChlA5 (PKS modular): ketosynthase - acyltransferase - ketoreductase (stereochemistry A) - dehydratase - enoylreductase - ACP
Module 10 on ChlA5 (PKS modular): ketosynthase - acyltransferase - ketoreductase (stereochemistry A) - dehydratase - ACP
Module 11 on ChlA6 (PKS modular): ketosynthase - acyltransferase - ACP

References: PMID 16793515, PMID 16677607, PMID 20534347, PMID 19266533

This cluster makes chlorothricin, deschlorothricin (MIBiG BGC0000036).

Compounds
- chlorothricin: also called chl; C49H61ClO16, 940.3648 Da; moieties 6-methylsalicylic acid; SMILES C[C@@H](C(C(O)=O)=C1)C[C@@]2(C(O)=C(O3)C(O2)=O)[C@@H]1C=CCCCC[C@@H]4C=C[C@@]([C@@H](O[C@@H]5C[C@H](O)[C@@H](O[C@H]6O[C@@H](C)[C@H](O)[C@@H](OC(C7=C(C)C(Cl)=CC=C7OC)=O)C6)[C@@H](C)O5)CCC8)([H])[C@]8([H])[C@@H]4C3=O; bioactivity: antibacterial
- deschlorothricin: also called deschl; C49H62O16, 906.4038 Da; SMILES C[C@@H](C(C(O)=O)=C1)C[C@@]2(C(O)=C(O3)C(O2)=O)[C@@H]1C=CCCCC[C@@H]4C=C[C@@]([C@@H](O[C@@H]5C[C@H](O)[C@@H](O[C@H]6O[C@@H](C)[C@H](O)[C@@H](OC(C7=C(C)C=CC=C7OC)=O)C6)[C@@H](C)O5)CCC8)([H])[C@]8([H])[C@@H]4C3=O; bioactivity: antibacterial